Pathway figure: The activation of the Wnt/Beta-catenin pathway
Paper: Wnt signalling in development and disease. Max Delbrück Center for Molecular Medicine meeting on Wnt Signaling in Development and Disease. Christophe Fuerer, et al. EMBO Rep. 2008 Feb;9(2):134-138. PMC2246409, Figure 1
Candidate Homo sapiens genes, from OCR of the figure and alias matching: WNT1, WNT9B, FZD10, WNT2, FZD9, WNT10A, WNT5B, WNT4, WNT16, WNT3A, WNT11, WNT9A, CTNNB1, DVL2, WNT3, DVL1, WNT7B, FZD8, AXIN2, WNT8B, WNT2B, WNT7A, WNT8A, FZD2, WNT5A, WNT10B, FZD7, FZD1, AXIN1, FZD5, WNT6, FZD3, FZD4, FZD6, DVL3

Caption: Model for the activation of the Wnt/β-catenin pathway. (A) In the absence of a Wnt signal, β-catenin is phosphorylated and targeted for proteasome-mediated degradation by a destruction complex that contains axin and Gsk3β among other proteins. (B) On binding of Wnt to the receptors Fz and LRP, Dvl binds to Fz and recruits the destruction complex through interaction with axin. Subsequently, Gsk3β phosphorylates critical sites on LRP, which, together with residues phosphorylated by CkIγ, act as docking sites for axin. (C) Binding of axin to LRP leads to inhibition of the destruction complex and stabilization of β-catenin. CkIγ, casein kinase Iγ; Dvl, dishevelled; Fz, Frizzled; Gsk3β, glycogen synthase kinase 3β.
